(2S)-Flavanone (cpd01424) in ModelSEED biochemistry

formula C15H12O2, charge 0, mass 224.0; SMILES O=C1C[C@@H](c2ccccc2)Oc2ccccc21; InChIKey ZONYXWQDUYMKFB-HNNXBMFYSA-N

Synonyms: (2S)-2-phenyl-2,3-dihydro-4H-chromen-4-one

KEGG C02099; MetaCyc CPD-2043; ChEBI 15606

Formed in:
- NADP + (2S)-Flavan-4-ol <=> NADPH + H+ + (2S)-Flavanone (rxn02709, EC 1.1.1.234)
- 2'-Hydroxychalcone => (2S)-Flavanone (rxn15378, EC 5.5.1.6)
- Chalcone => (2S)-Flavanone (rxn15672, EC 5.5.1.6)
Consumed in:
- O2 + 2-Oxoglutarate + (2S)-Flavanone => CO2 + Succinate + Dihydroflavonol (rxn15670, EC 1.14.11.9)
- UDP-glucose + (2S)-Flavanone => UDP + Flavanone 7-O-glucoside (rxn15671, EC 2.4.1.185)
- O2 + 2-Oxoglutarate + (2S)-Flavanone => H2O + CO2 + Succinate + Flavone (rxn15675, EC 1.14.11.22)
- NADPH + O2 + H+ + (2S)-Flavanone => H2O + NADP + 3'-Hydroxyflavanone (rxn15676, EC 1.14.13.88)